Reaction: trypanothione (MNXM1596) = Enzyme-Trypanothione complex (MNXM164759)
Not balanced or not checked.
Compounds:
- trypanothione (MNXM1596; chebi:58290), C27H50N9O10S2, charge 1, SMILES [NH3+][C@@H](CCC(=O)N[C@@H](CS)C(=O)NCC(=O)NCCCC[NH2+]CCCNC(=O)CNC(=O)[C@H](CS)NC(=O)CC[C@H]([NH3+])C(=O)[O-])C(=O)[O-]
- Enzyme-Trypanothione complex (MNXM164759; sabiorkM:29805)

The same reaction in each source database:
- SABIO-RK: Enzyme-Trypanothione complex = Reduced trypanothione

Names: trypanothione synthase
EC numbers: 6.3.1.9 (trypanothione synthase)
Source identifiers: SABIO-RK 14049
MetaNetX MNXR132577
